Organism: Saccharolobus islandicus (strain Y.G.57.14 / Yellowstone #1) (Sulfolobus islandicus)

Sub-pathway: L-tryptophan from chorismate
Step 2 of 5: Anthranilate phosphoribosyltransferase, gene trpD (YG5714_1324), UniProt C3NE52, EC 2.4.2.18
  N-(5-phospho-beta-D-ribosyl)anthranilate + diphosphate = 5-phospho-alpha-D-ribose 1-diphosphate + anthranilate [RHEA:11768]
  Cofactors: Mg(2+)
  Evidence for the pathway: by sequence model

Pathway: L-tryptophan biosynthesis (amino-acid biosynthesis) in Saccharolobus islandicus (strain Y.G.57.14 / Yellowstone #1) (Sulfolobus islandicus).
